Pathway figure: Schematic description of multiciliogenesis
Paper: MicroRNAs as key regulators of GTPase-mediated apical actin reorganization in multiciliated epithelia. Olivier Mercey, et al. Small GTPases. 2016 Apr-Jun;7(2):54-58. PMC4905265, Figure 1
Text mining of the figure suggests these Homo sapiens genes: MCC, RHOA, FLNA

Caption: (A) Schematic description of multiciliogenesis. Proliferating MCC precursors must undergo (1) cell cycle exit followed by (2) the inhibition of BMP and Notch pathways, 2 early events required for the entry into MCC differentiation. (3) In maturing MCCs, the apical actin cytoskeleton is reorganized into a dense cortical meshwork. (4) In addition, a massive multiplication of centrioles occurs, followed by their migration toward the apical membrane, where they mature and anchor to the actin meshwork to form ciliary organizing centers known as basal bodies. (5) Finally, MCC maturation is achieved through the elongation of axonemes from basal bodies to form multiple motile cilia. These motile cilia subsequently orient and beat in a coordinated manner to generate robust directional fluid flow at the surface of the epithelium. (B) Model illustrating the conserved roles of miR-34/449 during vertebrate MCC differentiation. The specific expression of miR-34/449 in immature MCCs allows (1) the exit from the cell cycle and (2) the entry into differentiation through the direct repression of the Notch pathway. As a result, the MCC genetic program is triggered. As miR-34/449 expression is itself repressed by the activation of the Notch signaling, these miRNAs accumulate in maturing MCCs, thus maintaining a double negative feedback loop. Then, miR-34/449 can regulate subsequent steps such as (3) the reorganization of the apical actin network, by directly repressing R-Ras, modulating the RhoA activity, and allowing the apical relocalization of FLNA, and (4) basal body maturation by directly repressing CP110. Plain lines indicate direct interactions; dotted lines identify pathways that may or may not be direct.
